# References for The NhaA Na+:H+ Antiporter (NhaA) Family (TC 2.A.33)

Appel, M., D. Hizlan, K.R. Vinothkumar, C. Ziegler, and W. Kühlbrandt. (2009). Conformations of NhaA, the Na/H exchanger from Escherichia coli, in the pH-activated and ion-translocating states. J. Mol. Biol. 386: 351-365.
Arkin, I.T., H. Xu, M.Ø. Jensen, E. Arbely, E.R. Bennett, K.J. Bowers, E. Chow, R.O. Dror, M.P. Eastwood, R. Flitman-Tene, B.A. Gregersen, J.L. Klepeis, I. Kolossváry, Y. Shan, and D.E. Shaw. (2007). Mechanism of Na+/H+ antiporting. Science. 317: 799-803.
Gerchman, Y., Y. Olami, A. Romon, D. Taglicht, S. Schuldiner, and E. Padan (1993). Histidine-226 is part of the pH sensor of NhaA, a Na+:H+ antiporter in Escherichia coli. Proc. Natl. Acad. Sci. USA 90: 1212-1216.
Herz, K., A. Rimon, E. Olkhova, L. Kozachkov, and E. Padan. (2010). Transmembrane segment II of NhaA Na+/H+ antiporter lines the cation passage, and Asp65 is critical for pH activation of the antiporter. J. Biol. Chem. 285: 2211-2220.
Hunte, C., E. Screpanti, M. Venturi, A. Rimon, E. Padan, and H. Michel. (2005). Structure of a Na+/H+ antiporter and insights into mechanism of action and regulation by pH. Nature. 435: 1197-1202.
Karpel, R., Y. Olami, D. Taglicht, S. Schuldiner, and E. Padan (1988). Sequencing of the gene ant which affects the Na+:H+ antiporter activity in Escherichia coli. J. Biol. Chem. 263: 10408-10414.
Olkhova, E., C. Hunte, E. Screpanti, E. Padan, and H. Michel. (2006). Multiconformation continuum electrostatics analysis of the NhaA Na+/H+ antiporter of Escherichia coli with functional implications. Proc. Natl. Acad. Sci. U.S.A. 103: 2629-2634.
Padan, E. (2008). The enlightening encounter between structure and function in the NhaA Na+-H+ antiporter. Trends. Biochem. Sci. 33: 435-443.
Padan, E., M. Venturi, Y. Gerchman, and N. Dover. (2001). Na+/H+ antiporters. Biochim. Biophys. Acta 1505: 144-157.
Radchenko, M.V., R. Waditee, S. Oshimi, M. Fukuhara, T. Takabe, and T. Nakamura. (2006). Cloning, functional expression and primary characterization of Vibrio parahaemolyticus K+/H+ antiporter genes in Escherichia coli. Mol. Microbiol. 59: 651-663.
Screpanti, E., E. Padan, A. Rimon, H. Michel, and C. Hunte. (2006). Crucial steps in the structure determination of the Na+/H+ antiporter NhaA in its native conformation. J. Mol. Biol. 362: 192-202.
Taglicht, D., E. Padan, and S. Schuldiner. (1991). Overproduction and purification of a functional Na+:H+ antiporter coded by NhaA (ant) from Escherichia coli. J. Biol. Chem. 266: 11289-11294.
Williams, A., U. Geldmacher-Kaufer, E. Padan, S. Schuldiner, and W. Kühlbrandt. (1999). Projection structure of NhaA, a secondary transporter from Escherichia coli, at 4.0Å resolution. EMBO J. 18: 3558-3563.
Williams, K.A. (2000). Three-dimensional structure of the ion-coupled transport protein NhaA. Nature 403: 112-115.